MNXR181267: alcohol dehydrogenase [NAD(P)+]

Reaction: NADH + (2E)-geranial = (R)-(+)-citronellol + NAD(+)
Not balanced or not checked.
Compounds:
- NADH (MNXM10; chebi:57945), C21H27N7O14P2, charge -2, SMILES NC(=O)C1=CN([C@@H]2O[C@H](COP(=O)([O-])OP(=O)([O-])OC[C@H]3O[C@@H](N4C=NC5=C4N=CN=C5N)[C@H](O)[C@@H]3O)[C@@H](O)[C@H]2O)C=CC1
- (2E)-geranial (MNXM1368412; chebi:16980), C10H16O, charge 0, SMILES CC(C)=CCC/C(C)=C/C=O
- (R)-(+)-citronellol (MNXM1370708; chebi:10360), C10H20O, charge 0, SMILES CC(C)=CCC[C@@H](C)CCO
- NAD(+) (MNXM8; chebi:57540), C21H26N7O14P2, charge -1, SMILES NC(=O)C1=CC=C[N+]([C@@H]2O[C@H](COP(=O)([O-])OP(=O)([O-])OC[C@H]3O[C@@H](N4C=NC5=C4N=CN=C5N)[C@H](O)[C@@H]3O)[C@@H](O)[C@H]2O)=C1
EC numbers: 1.1.1.71 (alcohol dehydrogenase [NAD(P)(+)])

The same reaction in each source database:
- ModelSEED rxn35932 (alcohol dehydrogenase [NAD(P)+]; ALCOHOL-DEHYDROGENASE-NADP+-RXN.c.metaexp.CPD-12877_GERANIAL_NAD_NADH; alcohol dehydrogenase [NAD(P)]; alcohol:NAD(P)+ oxidoreductase; aldehyde reductase (NADPH/NADH); retinal reductase): NAD + beta-Citronellol = NADH + 3 H+ + Geranial
